A logical model

- PDK1: symbol PDPK1; levels 0-1. HGNC:8816  Reviews: Vanhaesebroeck, the Biochemical Journal, 2000 (doi:10.1042/0264-6021:3460561): PI3K, PDK, and Akt activation.  Bauer, Molecular Immunology, 2002 (doi:10.1016/S0161-5890(02)00011-1): PKC and Akt are partners in TCR/CD28 signaling.  Schulze-Luehrmann, Immunity, 2006 (doi:10.1016/j.immuni.2006.10.010): TCR signaling to NFkB.  Saibil, Current Opinion in Immunology, 2007 (doi:10.1016/j.coi.2007.08.005): Anergy and Cell Cycle.  Buckler, Immunological Reviews, 2008 (doi:10.1111/j.1600-065X.2008.00650.x): Regulation of T cell responses by PTEN.  Takada, Nature Reviews. Immunology,
- p85a: symbol PIK3R1; levels 0-1. HGNC:8979  Reviews: Samstag, Advances in Enzime Regulation, 2005 (doi:10.1016/j.advenzreg.2005.02.005): PI3K activation by TCR and CD28.  Schulze-Luehrmann, Immunity, 2006 (doi:10.1016/j.immuni.2006.10.010): TCR signaling to NFkB.  Riha, Self/nonself, 2010 (doi:10.4161/self.1.3.12968): CD28 co-signaling.  Kannan, The International Journal of Biochemistry and Cell Biology, 2012 (doi:10.1016/j.biocel.2012.08.023): TCR signaling review.  Isakov, Frontiers In Immunology, 2012 (doi:10.3389/fimmu.2012.00273): Signals from CD28 to PKC theta.  Gamper, Frontiers in Immunology, 2012 (10.3389/fimmu.2012.
- PIP3: levels 0-1. Reviews: Vanhaesebroeck, the Biochemical Journal, 2000 (doi:10.1042/0264-6021:3460561): PI3K, PDK, and Akt activation.  Okkenhaug, Biochemical Society Transactions, 2004: PI3K role in T cell activation.  Schulze-Luehrmann, Immunity, 2006 (doi:10.1016/j.immuni.2006.10.010): TCR signaling to NFkB.  Gloire, Biochemical Society Transactions, 2007 (doi: 10.1042/BST035027710.1042/BST0350277): Review on SHIP-1.  Buckler, Immunological Reviews, 2008 (doi:10.1111/j.1600-065X.2008.00650.x): Regulation of T cell responses by PTEN.  Takada, Nature Reviews. Immunology, 2009 (doi:10.1038/nri2657): T cell ho
- Akt1/2: symbol Akt; levels 0-1. HGNC:391 HGNC:392  Reviews: Vanhaesebroeck, the Biochemical Journal, 2000 (doi:10.1042/0264-6021:3460561): PI3K, PDK, and Akt activation.  Bauer, Molecular Immunology, 2002 (doi:10.1016/S0161-5890(02)00011-1): PKC and Akt are partners in TCR/CD28 signaling.  Isakov, Annual Reviews. Immunology, 2002 (doi:10.1146/annurev.immunol.20.120701.074321): PKC theta in TCR/CD28 signaling.  Schulze-Luehrmann, Immunity, 2006 (doi:10.1016/j.immuni.2006.10.010): TCR signaling to NFkB.  Saibil, Current Opinion in Immunology, 2007 (doi:10.1016/j.coi.2007.08.005): Anergy and Cell Cycle.  Takada, Nature Reviews.
- PLC gamma1: symbol PLCg; levels 0-1. HGNC:9065  Reviews: Kim, Experimental and Molecular Medicine, 2000 (doi:10.1038/emm.2000.18): PLCg mechanism of action.  Schaeffer, Current Opinion In Immunology, 2000 (doi:10.1016/S0952-7915(00)00088-1): Lck phosphorylates Itk and Rlk, and they phosphorylate and activates PLCg. Itk requires PIP3. ZAP70 indirectly mediates Itk phosphorylation. Rlk phosphorylates SLP76.  Leo, Current Opinion In Immunology, 2002 (doi:10.1172/JCI200214942): LCP2(SLP76) is recruited to LAT through GADS(GRAP2), where it is phosphorylated.  August, The Journal Of Biochemistry And Celullar Biology, 2002 (doi:10.1016/
- FKHR: symbol Foxo1; levels 0-1. HGNC:3819  Reviews: Vanhaesebroeck, the Biochemical Journal, 2000 (doi:10.1042/0264-6021:3460561): PI3K, PDK, and Akt activation.  Bauer, Molecular Immunology, 2002 (doi:10.1016/S0161-5890(02)00011-1): PKC and Akt are partners in TCR/CD28 signaling.  Takada, Nature Reviews. Immunology, 2009 (doi:10.1038/nri2657): T cell homeostasis.  Hemmings, Cold Spring Harbor Perspectives in Biology, 2012 (doi:10.1101/cshperspect.a011189): PI3K pathway.  Newton, Frontiers in Immunology, 2012 (doi:10.3389/fimmu.2012.00151): PTEN in T cells.  Gamper, Frontiers in Immunology, 2012 (doi:10.3389/fimmu.2012.00312
- P27K: symbol CDKN1B; levels 0-1. HGNC:1785  Reviews: Vanhaesebroeck, the Biochemical Journal, 2000 (doi:10.1042/0264-6021:3460561): PI3K, PDK, and Akt activation.  Bauer, Molecular Immunology, 2002 (doi:10.1016/S0161-5890(02)00011-1): PKC and Akt are partners in TCR/CD28 signaling.  Saibil, Current Opinion in Immunology, 2007 (doi:10.1016/j.coi.2007.08.005): Anergy and Cell Cycle.  Takada, Nature Reviews. Immunology, 2009 (doi:10.1038/nri2657): T cell homeostasis.  Hemmings, Cold Spring Harbor Perspectives in Biology, 2012 (doi:10.1101/cshperspect.a011189): PI3K pathway.  Newton, Frontiers in Immunology, 2012 (doi:10.3389/fim
- P21C: symbol CDKN1A; levels 0-1. HGNC:1784  Reviews: Hemmings, Cold Spring Harbor Perspectives in Biology, 2012 (doi:10.1101/cshperspect.a011189): PI3K pathway.  Papers: Ouyang, Nature, 2012 (doi:10.1038/nature11581): Foxo1-dependent transcriptional programs. - Mouse  mutant T reg cells.
- BCL2L1: symbol Bclxl; levels 0-1. HGNC:992  Reviews: Vanhaesebroeck, the Biochemical Journal, 2000 (doi:10.1042/0264-6021:3460561): PI3K, PDK, and Akt activation.  Bauer, Molecular Immunology, 2002 (doi:10.1016/S0161-5890(02)00011-1): PKC and Akt are partners in TCR/CD28 signaling.  Isakov, Annual Reviews. Immunology, 2002 (doi:10.1146/annurev.immunol.20.120701.074321): Akt inhibits BAD and apoptosis.  Okkenhaug, Biochemical Society Transactions, 2004 (doi:10.1042/): PI3K role in T cell activation.  Takada, Nature Reviews. Immunology, 2009 (doi:10.1038/nri2657): T cell homeostasis.  Riha, Self/nonself, 2010 (doi:10.4161/self.1
- RHEB2: symbol RHEBL1; levels 0-1. HGNC:21166  Gamper, Frontiers in Immunology, 2012 (10.3389/fimmu.2012.00312): PI3K, mTOR-dependent and -independent pathways.  Okkenhaug, Annual Reviews. Immunology, 2013 (doi:10.1146/annurev-immunol-032712-095946): Signaling by PI3K. Indirect.
- RNF56: symbol CBLB; levels 0-1. HGNC:1542  Reviews: Thien, Biochemical Journal, 2005 (doi:10.1042/BJ20050892): CCBL and CBLB regulation.  Schmitz, Science Signaling, 2009 (doi:10.1126/scisignal.276pe38): CBLB in T cells.  Papers: Fang, Nature Immunology, 2001 (doi:10.1038/ni0901-870): CBLB inhibits p85. - In Jurkat T cells and mouse (C57BL/6) primary T cells.  Naramura, Nature Immunology, 2002 (doi:10.1038/ni855): CBLB sets a threshold for TCR mediated signaling. - In murine primary CD4 T cells.  Qiao, Molecular and Cellular Biology, 2008 (doi:10.1128/MCB.01505-07): CBLB regulation of NFkB activation. - In murine T cells.
- CCBLp: levels 0-1. HGNC:1541  Reviews: Kane, Current Opinion in Immunology, 2000 (doi:10.1016/S0952-7915(00)00083-2): TCR signaling review.  Duan, Immunity, 2004 (doi:10.1016/j.immuni.2004.06.012): CBL role in downregulation of signaling receptors.  Thien, Biochemical Journal, 2005 (doi:10.1042/BJ20050892): CBL is activated by Fyn, it is recruited to the Signalosome after TCR engegment. It downregulates Z chain and Zap70 activity.  Kannan, The International Journal of Biochemistry and Cell Biology, 2012 (doi:10.1016/j.biocel.2012.08.023): TCR signaling review.  Bartelt, Wiley interdisciplinary reviews. Systems b
- CCBL: levels 0-1. HGNC:1541  Reviews: Kane, Current Opinion in Immunology, 2000 (doi:10.1016/S0952-7915(00)00083-2): TCR signaling review.  Thien, Biochemical Journal, 2005 (10.1042/BJ20050892): CBL is activated by Fyn, it is recruited to the Signalosome after TCR engegment. It downregulates Z chain and Zap70 activity.  Bartelt, Wiley interdisciplinary reviews. Systems biology and medicine, 2013 (10.1002/wsbm.1194): LAT integrate signals from TCR.  Papers: Naramura, Nature Immunology, 2002 (10.1038/ni855): CCBL induces ligand-induced TCR downmodulation.. - In murine primary CD4 T cells.  Thien, The EMBO Journal
- G25K: symbol CDC42; levels 0-1. HGNC:1736  Reviews: Tybulewicz, Current Opinion in Immunology, 2005 (doi:10.1016/j.coi.2005.04.003): Review on VAV proteins.   Smith-Garvin, Annual Review of Immunology, 2009 (doi:10.1146/annurev.immunol.021908.132706): TCR signaling and activation.  Bartelt, Wiley interdisciplinary reviews. Systems biology and medicine, 2013 (doi:10.1002/wsbm.1194): LAT integrate signals from TCR.  Matalon, Immunological Reviews, 2013 (doi:10.1111/imr.12112): Actin remodeling  Papers: Kim, Nature, 2000 (doi:10.1038/35004513): Regulations of WASp activation. - Purified recombinant proteins.  Cannon, Immunity,
- TEP1: symbol PTEN; levels 0-1. HGNC:9588  Reviews: Harris, The Journal of Biological Chemistry (doi:10.1074/jbc.R700044200):Phosphoinositide Lipid Phosphatases.  Buckler, Immunological Reviews, 2008 (doi:10.1111/j.1600-065X.2008.00650.x): Review on PTEN    Hemmings, Cold Spring Harbor Perspectives in Biology, 2012 (doi:10.1101/cshperspect.a011189): PI3K pathway.  Newton, Frontiers in Immunology, 2012 (doi:10.3389/fimmu.2012.00151): PTEN in T cells.  Papers: Buckler, Journal of Immunology, 2006, (doi:10.4049/jimmunol.177.7.4262): PTEN imposes a requirement of CD28 costimulation for the induction of the PI3K pathway. - In mur
- SHIP1: symbol INPP5D; levels 0-1. HGNC:6079  Reviews: Gloire, Biochemical Society Transactions, 2007 (doi: 10.1042/BST035027710.1042/BST0350277): Review on SHIP-1.  Harris, The Journal of Biological Chemistry (doi:10.1074/jbc.R700044200):Phosphoinositide Lipid Phosphatases.  Parry, Biochimica et Biophysica Acta, 2010 (10.1016/j.bbapap.2009.09.019): Review on SHIP-1.  Balla, Physiological Reviews, 2013 (doi:10.1152/physrev.00028.2012): Phosphoinositides regulation.  Srivastava, Frontiers in Immunology, 2013 (doi:10.3389/fimmu.2013.00288): Phosphoinositides regulation.
- PTPN6: levels 0-1. HGNC:9658  Reviews: Pao, Annual Reviews Immunology, 2007 (doi: 10.1146/annurev.immunol.23.021704.115647): ERK phosphorylate Lck in S59, preventing PTPN6 recruitment and Lck inactivation.  Huse, Journal Of Cell Science, 2009 (doi:10.1242/jcs.042762): Shp1 dephosphorylate Lck.  Hebeisen, Journal of Clinical Investigation, 2013: ERK phosphorylates Lck and prevents its association with PTPN6 (SHP1).  Papers: Stefanova, Nature Immunology, 2003 (doi:10.1038/ni895): ERK phosphorylates LCK and prevents PTPN6 (SHP1)-mediated LCK inhibition. - In mouse T cells, 5C.C7 T cells, and 293T cells.
- PTPN11: levels 0-1. HGNC:9644  Reviews: Saito, Immunological Reviews, 2003 (PMID:12670402): Negatve feedback of T cell activation.  Pao, Annual Reviews Immunology, 2007 (doi:10.1146/annurev.immunol.23.021704.115647): Reviews on Phosphatases.  Papers: Yamasaki, Journal of Biological Chemistry, 2001 (doi:10.1074/jbc.M105384200): GAB2 recruitment and activation. - In T cell lines: 21-1-8, Jurkat and 2B4.  Yamasaki, Mollecular And Cellular Biology, 2003 (doi:10.1128/MCB.23.7.2515): GAB2 interacts with GRAP2 and GRB2 for inhibiting TCR signals. - Jurkat T, Jurkat J.EcoR cells, LAT-deficient Jurkat cell line J.CaM2.5,
- PTPN22: levels 0-1. Reviews: Wu, The Journal Of Biological Chemistry, 2006 (doi:10.1074/jbc.M600498200): PTPN22(LYP) dephosphorylates and inhibits Lck, ZAP70,Vav, CD3e y TCRZ.  Pao, Annual Reviews Immunology, 2007 (doi:10.1146/annurev.immunol.23.021704.115647i): Reviews on Phosphatases.  Vang, Nature Chemical Biology, 2012 (doi:10.1038/nchembio.916.): LYP inhibits TCR signaling.  Chakraborty and Weiss, Nature Immunology, 2014 (doi:10.1038/ni.2940): PTPN22 dephosphorylates LCK pTyr394.
- A20: symbol TNFAIP3; levels 0-1. TNFAIP3, A20
- DUSP14, DUSP16: symbol DUSP; levels 0-1. HGNC:3071 HGNC:17909  Reviews: Patterson, Biochemical Journal, 2009 (doi:10.1042/BJ20082234): Review on DUSPS.  Papers: Kumabe, Microbiology and Immunology, 2010 (doi:10.1111/j.1348-0421.2009.00188.x): DUSP16 negatively regulates JNK. - In murine naive CD4 and CD8 T cells.
- PAG1: levels 0-1. HGNC:30043  Reviews: Torgersen, The Journal of Biological Chemistry, 2001 (10.1074/jbc.C100014200): PAG regulates CSK during TCR signaling.  Davidson, Mollecular And Cellular Biology, 2003 (10.1128/MCB.23.6.2017): PAG interacts with Csk to inhibit Lck activation. TCR ligation induces the disociation of PAG-Csk interaction and promotes T cell activation.  Solheim, The Journal of Biological Chemistry, 2008 (10.1074/jbc.M705215200): PAG is phosphorylated by FYN which recruits CSK to the Immunological synapse.  Salmond, Immunological Reviews, 2009 (10.1111/j.1600-065X.2008.00745.x): LCK and FYN fu
- PPP3CA/B, CALNA: symbol PPP3C; levels 0-1. HGNC:9314 HGNC:9315  Reviews: Macián, Oncogene, 2001 (doi:10.1038/sj.onc.1204386): NFAT and AP-1 activation.   Hogan, Genes and Development, 2003 (doi:10.1101/gad.1102703.GENES): Calcineurin/NFAT pathway.  Macian, Nature Reviews. Immunology, (doi:10.1038/nri1632): Review on NFAT  Smith-Garvin, Annual Review of Immunology, 2009 (doi:10.1146/annurev.immunol.021908.132706): TCR signaling and activation.  Liu, Immunological Reviews, 2009 (doi:10.1111/j.1600-065X.2008.00756.x): Cabin1   Gachet, General physiology and biophysics, 2009 (PMID: 20093726): Calcineuron/NFAT signaling.
- Calcipressin: symbol RCAN1; levels 0-1. HGNC:3040  Reviews: Macian, Nature Reviews. Immunology, (doi:10.1038/nri1632): Review on NFAT  Liu, Immunological Reviews, 2009 (doi:10.1111/j.1600-065X.2008.00756.x): Cabin1
- Calmodulin 1: symbol CALM1; levels 0-1. HGNC:1442  REviews: Macián, Oncogene, 2001 (doi:10.1038/sj.onc.1204386): NFAT and AP-1 activation.  Hogan, Genes and Development, 2003 (doi:10.1101/gad.1102703.GENES): Calcineurin/NFAT pathway.  Macian, Nature Reviews. Immunology, (doi:10.1038/nri1632): Review on NFAT  Racioppi, TRENDS in Immunology, 2008 (doi:10.1016/j.it.2008.08.005): CAMKIV  Smith-Garvin, Annual Review of Immunology, 2009 (doi:10.1146/annurev.immunol.021908.132706): TCR signaling and activation.  Gachet, General physiology and biophysics, 2009 (PMID: 20093726): Calcineuron/NFAT signaling.  Papers: Yu, The Journal of Immunol
- Camk2a/b: symbol Camk2; levels 0-1. HGNC:1460 HGNC:1461  Reviews: Domańska-Janik, Acta neurobiologiae experimentalis, 1996 (PMID: 8768309): Review in Protein Serine/threonine kinases.  Mayr, Nature Reviews. Molecular Cell Biology, 2001 (doi:10.1038/35085068): Review on CREB.   Smith-Garvin, Annual Review of Immunology, 2009 (doi:10.1146/annurev.immunol.021908.132706): TCR signaling and activation.
- CAMKIV: symbol Camk4; levels 0-1. HGNC:1464  Reviews: Mayr, Nature Reviews. Molecular Cell Biology, 2001 (doi:10.1038/35085068): Review on CREB.  Racioppi, TRENDS in Immunology, 2008 (doi:10.1016/j.it.2008.08.005): CAMKIV  Smith-Garvin, Annual Review of Immunology, 2009 (doi:10.1146/annurev.immunol.021908.132706): TCR signaling and activation.  Liu, Immunological Reviews, 2009 (doi:10.1111/j.1600-065X.2008.00756.x): Cabin1   Papers: Yu, The Journal of Immunology, 2001 (doi:10.4049/jimmunol.166.1.284): CREB activation by TCR/CD28 signals. - In EL4 T lymphoma cells.
- CARD11a: levels 0-1. Reviews: Schulze-Luehrmann, Immunity, 2006 (doi:10.1016/j.immuni.2006.10.010): TCR signaling to NFkB.  Smith-Garvin, Annual Review of Immunology, 2009 (doi:10.1146/annurev.immunol.021908.132706): TCR signaling and activation.  Riha, Self/nonself, 2010 (doi:10.4161/self.1.3.12968): CD28 co-signaling.  Blonska, Cell Research, 2011 (doi:10.1038/cr.2010.182): NFkB activation by CARMA.
- CARMA1: symbol CARD11; levels 0-1. HGNC:16393  Reviews: Schulze-Luehrmann, Immunity, 2006 (doi:10.1016/j.immuni.2006.10.010): TCR signaling to NFkB.  Smith-Garvin, Annual Review of Immunology, 2009 (doi:10.1146/annurev.immunol.021908.132706): TCR signaling and activation.  Riha, Self/nonself, 2010 (doi:10.4161/self.1.3.12968): CD28 co-signaling.  Blonska, Cell Research, 2011 (doi:10.1038/cr.2010.182):  NFkB activation by CARMA.
- Akap79: symbol Akap5; levels 0-1. HGNC:375  Reviews: Macian, Nature Reviews. Immunology, (doi:10.1038/nri1632): Review on NFAT
- BCL2L8: symbol BAD; levels 0-1. HGNC:936  Reviews: Vanhaesebroeck, the Biochemical Journal, 2000 (doi:10.1042/0264-6021:3460561): PI3K, PDK, and Akt activation.  Bauer, Molecular Immunology, 2002 (doi:10.1016/S0161-5890(02)00011-1): PKC and Akt are partners in TCR/CD28 signaling.  Isakov, Annual Reviews. Immunology, 2002 (doi:10.1146/annurev.immunol.20.120701.074321): Akt inhibits BAD and apoptosis.  Takada, Nature Reviews. Immunology, 2009 (doi:10.1038/nri2657): T cell homeostasis.  Riha, Self/nonself, 2010 (doi:10.4161/self.1.3.12968): CD28 co-signaling.  Hemmings, Cold Spring Harbor Perspectives in Biology, 2012 (doi:10.1
- CIPER: symbol Bcl10; levels 0-1. HGNC:989  Reviews: Schulze-Luehrmann, Immunity, 2006 (doi:10.1016/j.immuni.2006.10.010): TCR signaling to NFkB.  Smith-Garvin, Annual Review of Immunology, 2009 (doi:10.1146/annurev.immunol.021908.132706): TCR signaling and activation.  Riha, Self/nonself, 2010 (doi:10.4161/self.1.3.12968): CD28 co-signaling.  Blonska, Cell Research, 2011 (doi:10.1038/cr.2010.182):  NFkB activation by CARMA.
- Ca: levels 0-1. Reviews: Macián, Oncogene, 2001 (doi:10.1038/sj.onc.1204386): NFAT and AP-1 activation.  Hogan, Genes and Development, 2003 (doi:10.1101/gad.1102703.GENES): Calcineurin/NFAT pathway.  Racioppi, TRENDS in Immunology, 2008 (doi:10.1016/j.it.2008.08.005): CAMKIV  Smith-Garvin, Annual Review of Immunology, 2009 (doi:10.1146/annurev.immunol.021908.132706): TCR signaling and activation.  Brownlie, Nature Reviews. Immunology, 2013 (doi:10.1038/nri3403): Review on TCR signaling.  Papers: Yu, The Journal of Immunology, 2001 (doi:10.4049/jimmunol.166.1.284): CREB activation by TCR/CD28 signals. - In EL4
- Cabin1: levels 0-1. HGNC:24187  Reviews: Liu, Immunological Reviews, 2009 (doi:10.1111/j.1600-065X.2008.00756.x): Cabin1
- Phosphorylated RAC1: symbol RAC1p1; levels 0-1. Reviews: Tybulewicz, Current Opinion in Immunology, 2005 (doi:10.1016/j.coi.2005.04.003): Review on VAV proteins.   Smith-Garvin, Annual Review of Immunology, 2009 (doi:10.1146/annurev.immunol.021908.132706): TCR signaling and activation.  Gu, Immunological Reviews, 2009 (doi:10.1111/j.1600-065X.2008.00751.x): Review on Abl.  Brownlie, Nature Reviews. Immunology, 2013 (doi:10.1038/nri3403): Review on TCR signaling.  Matalon, Immunological Reviews, 2013 (doi:10.1111/imr.12112): Actin remodeling  Papers: Kaga, Journal of Immunology, 1998: Rac1 in the rearrangement of Cytoskeleton. - In mouse T c
- Phosphorylated RAC2: symbol RAC1p2; levels 0-1. Reviews: Brownlie, Nature Reviews. Immunology, 2013 (doi:10.1038/nri3403): Review on TCR signaling.  Smith-Garvin, Annual Review of Immunology, 2009 (doi:10.1146/annurev.immunol.021908.132706): TCR signaling and activation.  Papers: Tartare-Deckert, Journal of Biological Chemistry, 2001 (doi:10.1074/jbc.M010588200): Vav2 and Vav1 activate c-Fos Serum Response Element. - In Simian virus 40 T antigen-transfected human leukemic Jurkat T cells (Jurkat-TAg) and Jurkat clone JE6.1.  Charvet, The Journal of Biological Chemistry, 2002 (doi:10.1074/jbc.M111627200): VAV1 and VAV2 mediate SRF activation
- p21-RAC1 or TC25: symbol RAC1; levels 0-1. HGNC:9801  Reviews: Smith-Garvin, Annual Review of Immunology, 2009 (doi:10.1146/annurev.immunol.021908.132706): TCR signaling and activation.  Brownlie, Nature Reviews. Immunology, 2013 (doi:10.1038/nri3403): Review on TCR signaling.  Papers: Kaga, Journal of Immunology, 1998 (PMID:9551951): Rac1 in the rearrangement of Cytoskeleton. - In mouse T cell line EL4.  Salojin, Journal of Immunology, 1999 (PMID: 10395678): TCR and CD28 are coupled through Zap70 to the activation of Vav-Rac1-p38 pathway.  - In Lck-negative JCaM1.6 cells, the human Jurkat cell line E6.1, P116 ZAP-70-deficient cell lin
- RAF1: levels 0-1. HGNC:9829  Reviews: Smith-Garvin, Annual Review of Immunology, 2009 (doi:10.1146/annurev.immunol.021908.132706): TCR signaling and activation.  Kannan, The International Journal of Biochemistry and Cell Biology, 2012 (doi:10.1016/j.biocel.2012.08.023): TCR signaling review.  Papers: Reynolds, The Journal of Biological chemistry, 2004 (doi:10.1074/jbc.M400257200): Vav1 functions in TCR signaling. - In mouse thymocites
- p21Ras, HRAS1: symbol HRAS; levels 0-1. HGNC:5173  Reviews: Saibil, Current Opinion in Immunology, 2007 (doi:10.1016/j.coi.2007.08.005): Anergy and Cell Cycle.  Smith-Garvin, Annual Review of Immunology, 2009 (doi:10.1146/annurev.immunol.021908.132706): TCR signaling and activation.  Stone, Genes and Cancer, 2011 (doi:10.1177/1947601911408082): RASGRP1 activation.  Kannan, The International Journal of Biochemistry and Cell Biology, 2012 (doi:10.1016/j.biocel.2012.08.023): TCR signaling review.  Bartelt, Wiley interdisciplinary reviews. Systems biology and medicine, 2013 (doi:10.1002/wsbm.1194): LAT integrate signals from TCR.  Jun,
- RASGRP: symbol RASGRP1; levels 0-1. HGNC:9878  Reviews: Ebinu. Science, 1998 (doi:10.1126/science.280.5366.1082): RASGRP1 activation.  Stone, Genes and Cancer, 2011 (doi:10.1177/1947601911408082): RASGRP1 activation.  Smith-Garvin, Annual Review of Immunology, 2009 (doi:10.1146/annurev.immunol.021908.132706): TCR signaling and activation.  Kannan, The International Journal of Biochemistry and Cell Biology, 2012 (10.1016/j.biocel.2012.08.023): TCR signaling review.  Bartelt, Wiley interdisciplinary reviews. Systems biology and medicine, 2013 (doi:10.1002/wsbm.1194): LAT integrate signals from TCR.  Jun, Frontiers in Immunology, 2
- RLK: symbol TXK; levels 0-1. HGNC:12434  Reviews: Schaefer, Current Opinion In Immunology, 2000 (doi:10.1016/S0952-7915(00)00088-1): Lck phosphorylates Itk and Rlk, and they phosphorylate and activates PLCg. Itk requires PIP3. ZAP70 indirectly mediates Itk phosphorylation. Rlk phosphorylates SLP76.  Kane, Current Opinion in Immunology (doi:10.1016/S0952-7915(00)00083-2): TCR signaling review.  August, The Journal of Biochemistry And Celullar Biology, 2002 (doi:10.1016/S1357-2725(02)00068-7): Lck phosphorylates and activates ZAP70, Itk and Rlk. Zap70 phosphorylates LAT and SLP76. Itk and Rlk phosphorylate PLCg.  Berg, Annu
- RSK1: symbol RPS6KA1; levels 0-1. HGNC:10430  Reviews: Mayr, Nature Reviews. Molecular Cell Biology, 2001 (doi:10.1038/35085068): Review on CREB.  Papers: Yu, The Journal of Immunology, 2001 (doi:10.4049/jimmunol.166.1.284): CREB activation by TCR/CD28 signals. - In EL4 T lymphoma cells.  Appleman, Journal of Immunology, 2002, (doi:10.4049/jimmunol.168.6.2729): CD28 and TCR signals mediate PI3K activation and Cell Cycle progression. Inferred. - In human peripheral T cells.
- 3BP2: symbol SH3BP2; levels 0-1. HGNC:10825  Papers: Deckert, Immunity, 1998 (doi:10.1016/S1074-7613(00)80657-3): 3BP2 functions. - In Jurkat-TAg cells, Wild-type Jurkat (clone E6.1), CEM, HUT-78, Raji, U937, Jurkat cells lacking Zap-70 (P116), murine CD4+ DBHy3 and CD8+ B3Z T cell hybridomas.  Charvet, The Journal of Biological Chemistry, 2002 (doi:10.1074/jbc.M111627200): Vav activates SFR through MEK kinase. - In Jurkat T cells (clone JE6.1) and simian virus 40 T antigen-transfected human leukemic Jurkat T cells (Jurkat-TAg).  Foucault, BLOOD,2005 (doi:10.1182/blood-2003-08-2965):3BP2 intracts with Vav and regulates NFAT a
- WASF2: symbol WAVE; levels 0-1. HGNC:12733  Reviews: Gu, Immunological Reviews, 2009 (doi:10.1111/j.1600-065X.2008.00751.x): Review on Abl.  Smith-Garvin, Annual Review of Immunology, 2009 (doi:10.1146/annurev.immunol.021908.132706): TCR signaling and activation.  Matalon, Immunological Reviews, 2013 (doi:10.1111/imr.12112): Actin remodeling  Papers: Charvet, The Journal of Biological Chemistry, 2002 (doi:10.1074/jbc.M111627200): VAV1 and VAV2 mediate SRF activation and c-FOS expresion through RAC1/CDC42 pathways. - In Jurkat T cells (clone JE6.1), and simian virus 40 T antigen-transfected human leukemic Jurkat T cells (Jurk
- WASp: symbol WAS; levels 0-1. HGNC:12731  Reviews: Tybulewicz, Current Opinion in Immunology, 2005 (doi:10.1016/j.coi.2005.04.003): Review on VAV proteins.   Gu, Immunological Reviews, 2009 (doi:10.1111/j.1600-065X.2008.00751.x): Review on Abl.  Smith-Garvin, Annual Review of Immunology, 2009 (doi:10.1146/annurev.immunol.021908.132706): TCR signaling and activation.  Bartelt, Wiley interdisciplinary reviews. Systems biology and medicine, 2013 (doi:10.1002/wsbm.1194): LAT integrate signals from TCR.  Matalon, Immunological Reviews, 2013 (doi:10.1111/imr.12112): Actin remodeling  Papers. Kim, Nature, 2000 (doi:10.1038/350045
- HS1: symbol HCLS1; levels 0-1. HGNC:4844  Reviews: Gu, Immunological Reviews, 2009 (doi:10.1111/j.1600-065X.2008.00751.x): Review on Abl.  Smith-Garvin, Annual Review of Immunology, 2009 (doi:10.1146/annurev.immunol.021908.132706): TCR signaling and activation.  Papers: Gomez, Immunity, 2006, (doi:10.1016/j.immuni.2006.03.022): HS1 regulates actin remodeling. - In Jurkat T cells, pri-mary human CD4+ T cells, and murine DO11.10 TCR Tg T cells.  Huang, BLOOD, 2008 (doi:10.1182/blood-2007-10-118232): Abl role in actin remodeling. -  In Jurkat T cells and mouse primary CD4 T cells.
- ARP2/3 or ACTR2/3: symbol ARP; levels 0-1. HGNC:169 HGNC:170  Reviews: Tybulewicz, Current Opinion in Immunology, 2005 (doi:10.1016/j.coi.2005.04.003): Review on VAV proteins.   Smith-Garvin, Annual Review of Immunology, 2009 (doi:10.1146/annurev.immunol.021908.132706): TCR signaling and activation.  Gu, Immunological Reviews, 2009 (doi:10.1111/j.1600-065X.2008.00751.x): Review on Abl.  Matalon, Immunological Reviews, 2013 (doi:10.1111/imr.12112): Actin remodeling  Papers: Kim, Nature, 2000 (doi:10.1038/35004513): Regulations of WASp activation. - Purified recombinant proteins.  Labno, Current Biology, 2003 (doi:10.1016/j.cub.2003.08.0
- FRAP: symbol mTOR; levels 0-1. HGNC=3942   Reviews: Kannan, The International Journal of Biochemistry and Cell Biology, 2012 (doi: 10.1016/j.biocel.2012.08.023): TCR signaling review.  Waickman, Immunological Reviews, 2012 (doi:10.1111/j.1600-065X.2012.01152.x): mTOR/Akt pathway.  Hemmings, Cold Spring Harbor Perspectives in Biology, 2012 (doi:10.1101/cshperspect.a011189): PI3K pathway.  Gamper, Frontiers in Immunology, 2012 (doi:10.3389/fimmu.2012.00312): PI3K, mTOR-dependent and -independent pathways.  Chen, Nature Reviews. Immunology, 2013 (doi:10.1038/nri3405): Co-signaling receptors.  Okkenhaug, Annual Reviews. Immunol
- MAP3K8: levels 0-1. HGNC:6860  Reviews: Vanhaesebroeck, the Biochemical Journal, 2000 (doi:10.1042/0264-6021:3460561): PI3K, PDK, and Akt activation.  Schulze-Luehrmann, Immunity, 2006 (doi:10.1016/j.immuni.2006.10.010): TCR signaling to NFkB.  Symons, TRENDs in Immunology, 2006 (10.1016/j.it.2005.11.007): MAPKs in Immunity.

This is TCR_TLR5_MergedModel_17July2018 (GINsim logical model, repository Gennappio/MicroCpy). (part 2 of 3)